Organism: Homo sapiens

Complexes listed under this subunit:
- Glutamate_Kainate_3_4_complex: [this subunit], GRIK4 [CellChatDB, CellPhoneDB, ComplexPortal; PMID 14755292, 34706237]
- GLUK3 glutamate ionotropic kainate-type receptor complex: [this subunit] x2 [ComplexPortal; PMID 16958029, 14755292, 34706237]

Subunit: GRIK3